Curated chemical-gene interactions, Comparative Toxicogenomics Database
Organism: Rattus norvegicus

Interactions in context:
- MYLK protein affects the susceptibility to the compound (PMID 15347643)

Effects on cell and tissue processes:
- [Angiotensin-Converting Enzyme Inhibitors inhibits the reaction [[Sodium Chloride, Dietary co-treated with Desoxycorticosterone] results in increased regulation of blood pressure]] which results in decreased abundance of the compound, in Cardiovascular System (PMID 3894513)
- [[Sodium Chloride, Dietary co-treated with Desoxycorticosterone] results in increased regulation of blood pressure] which results in increased abundance of the compound, in Cardiovascular System (PMID 3894513)
- N(G)-nitroarginine-4-nitroanilide promotes the reaction [the compound results in increased vasoconstriction], in Renal Artery (PMID 10731046)
- Nitric Oxide inhibits the reaction [the compound results in increased vasoconstriction], in Renal Artery (PMID 10731046)
- [Nitric Oxide results in increased vasodilation] inhibits the reaction [the compound results in increased vasoconstriction], in Renal Artery (PMID 10731046)
- relcovaptan inhibits the reaction [the compound results in increased vasoconstriction], in Renal Artery (PMID 10731046)
- the compound inhibits the reaction [Albuterol inhibits the reaction [indanidine results in increased vasoconstriction]], in Cardiovascular System (PMID 6144555)
- the compound results in increased vasoconstriction, in Arteries (PMID 2147865)
- the compound results in increased vasoconstriction, in Renal Artery (PMID 10731046)
- the compound results in increased vasoconstriction, in Arterioles (PMID 16196077)

Compound: Vasopressins (MeSH D014667)
